One subsystem of iAM_Pk459, a genome-scale metabolic model of Plasmodium knowlesi strain H: 3 reactions and 2 genes.
The model file names no subsystems; reactions are grouped by the subsystem or pathway that their identifiers have in BiGG, VMH, KEGG or MetaCyc, so a group may be only a fragment of its pathway.

1. Nicotinate-mononucleotide adenylyltransferase, EC 6.3.5.1
   ATP + Deamino-NAD+ + L-Glutamine + H2O -> AMP + L-Glutamate + H+ + NAD+ + Diphosphate  (cytosol)
   Genes: PKNH_0724800

2. NMN synthetase, EC 2.4.2.12
   H+ + Nicotinamide + 5-Phospho-alpha-D-ribose 1-diphosphate -> NMN + Diphosphate  (cytosol)

3. NAD(P) transhydrogenase, EC 1.6.1.5, 1.6.1.2
   H+ [cytosol] + NADH [mitochondria] + NADP+ [mitochondria] <-> H+ [mitochondria] + NAD+ [mitochondria] + NADPH [mitochondria]
   Genes: PKNH_1228600

Genes: PKNH_0724800, PKNH_1228600

Subsystem: NAD Metabolism